Organism: Aspergillus versicolor 0312
Core enzymes: NR-PKS, TC (Pyr4), PT (UbiA), PPPS

Genes, in cluster order
- cle1 (BBG28471.1; 1807 aa, -): polyketide synthase Cle1
- cle2 (BBG28472.1; 544 aa, +): cytochrome P450 monooxygenase Cle2
- cle3 (BBG28473.1; 491 aa, -): FAD-dependent monooxygenase Cle3
- cle4 (BBG28474.1; 496 aa, +): cytochrome P450 monooxygenase Cle4
- cle5 (BBG28475.1; 321 aa, -): UbiA-like prenyltransferase Cle5
- cle6 (BBG28476.1; 380 aa, -): geranylgeranyl pyrophosphate synthase Cle6
- cle7 (BBG28477.1; 242 aa, +): terpene cyclase Cle7

References: doi:10.1039/C8QO01124A

The cluster makes chevalone E (FunBGCs FBGC00019).